MNXR131546: 4-hydroxy-2-oxovalerate aldolase

Reaction: butanal + pyruvate = 4-Hydroxy-2-oxoheptanoate
Not balanced or not checked.
EC numbers: 4.1.2; 4.1.3.39 (4-hydroxy-2-oxovalerate aldolase)

The same reaction in each source database:
- SABIO-RK 12860: 4-Hydroxy-2-oxoheptanoate = Pyruvate + Butanal
